MNXR199374: reaction in the MetaNetX namespace

Reaction: PLP-D-cycloserine aldimine (MNXM1559527) + H(+) (MNXM1) + a [protein]-L-lysine (MNXM729235) = a [protein]-(PLP-imine)-L-lysine (MNXM1562866) + D-cycloserine (MNXM59345)
Mass and charge balanced.

The same reaction in each source database:
- MetaCyc RXN-22544: D-cycloserine + a [protein]-(PLP-imine)-L-lysine <=> PLP-D-cycloserine aldimine + a [protein]-L-lysine + H+
